Organism: Mycobacterium sp. (strain JLS)

Sub-pathway: 5-aminolevulinate from L-glutamyl-tRNA(Glu)
Step 1 of 2: Glutamyl-tRNA reductase, gene hemA (Mjls_0669), UniProt A3PUA3, EC 1.2.1.70
  (S)-4-amino-5-oxopentanoate + tRNA(Glu) + NADP(+) = L-glutamyl-tRNA(Glu) + NADPH + H(+) [RHEA:12344]
  Evidence for the pathway: by sequence model
Step 2 of 2: Glutamate-1-semialdehyde 2,1-aminomutase, gene hemL (Mjls_0683), UniProt A3PUB7, EC 5.4.3.8
  (S)-4-amino-5-oxopentanoate = 5-aminolevulinate [RHEA:14265]
  Cofactors: pyridoxal 5'-phosphate
  Location: Cytoplasm
  Evidence for the pathway: by sequence model

Sub-pathway: coproporphyrinogen-III from 5-aminolevulinate
Step 4 of 4: Uroporphyrinogen decarboxylase, gene hemE (Mjls_2201), UniProt A3PYL0, EC 4.1.1.37
  uroporphyrinogen III + 4 H(+) = coproporphyrinogen III + 4 CO2 [RHEA:19865]
  Location: Cytoplasm
  Evidence for the pathway: by sequence model

Pathway: protoporphyrin-IX biosynthesis (porphyrin-containing compound metabolism) in Mycobacterium sp. (strain JLS).
